PPIL6
Organism: Homo sapiens
Identifier: Q8IXY8
Protein name: Probable inactive peptidyl-prolyl cis-trans isomerase-like 6

Regulation collected from pathway and interaction resources:
AR (Androgen receptor) regulates transcription of PPIL6 [HTRIdb; PMID 20610535]
E2F4 (Transcription factor E2F4) regulates transcription of PPIL6 [HTRIdb; PMID 17531812]
FOXP3 (Forkhead box protein P3) regulates transcription of PPIL6 [HTRIdb; PMID 20554955]

Intercellular roles and location: intracellular